# WNT
Organism: Homo sapiens
Source: Raredon 2019

Ligand -> receptor pairs (+ joins subunits):
1. WNT3A -> FZD6
2. WNT7A -> FZD5
3. RSPO1 -> LGR6

Ligand-side genes: RSPO1 (R-spondin-1); WNT3A (Protein Wnt-3a); WNT7A (Protein Wnt-7a)
Receptor genes: FZD5 (Frizzled-5); FZD6 (Frizzled-6); LGR6 (Leucine-rich repeat-containing G protein-coupled receptor 6)